# Lectin pathway of complement cascade, C4/C2 to C3 convertase formation
KEGG network element N01491, Homo sapiens
Type: Reference

## Definition
[C4,C2] -- ((MBL2,COLEC10/11,FCN)+MASP1/2) -> [C4b,C2a] -> (C4b+C2a)

## Steps
1. [C4,C2] ([(C4A, C4B), C2]) is converted or moved to [C4b,C2a] ([Complement component 4b, Complement component 2a]) by ((MBL2,COLEC10/11,FCN)+MASP1/2) ((MBL2, (COLEC10, COLEC11), (FCN1, FCN2, FCN3))+(MASP1, MASP2)).
2. [C4b,C2a] leads to (C4b+C2a) (Complement component 4b+Complement component 2a).

## Metabolites
Complement component 4b (C22542)
Complement component 2a (C22531)

## Genes
C4A; complement C4A (Rodgers blood group) (GeneID 720)
C4B; complement C4B (Chido blood group) (GeneID 721)
C2; complement C2 (GeneID 717)
MBL2; mannose binding lectin 2 (GeneID 4153)
COLEC10; collectin subfamily member 10 (GeneID 10584)
COLEC11; collectin subfamily member 11 (GeneID 78989)
FCN1; ficolin 1 (GeneID 2219)
FCN2; ficolin 2 (GeneID 2220)
FCN3; ficolin 3 (GeneID 8547)
MASP1; MBL associated serine protease 1 (GeneID 5648)
MASP2; MBL associated serine protease 2 (GeneID 10747)

## Network maps
Complement cascade (nt06513)
SARS coronavirus 2 (SARS-CoV-2) (nt06171)

## Pathways
Complement and coagulation cascades (hsa04610)

## References
Merle NS et al. Complement System Part I - Molecular Mechanisms of Activation and Regulation. Front Immunol 6:262 (2015) doi:10.3389/fimmu.2015.00262
